Reaction: 4-[(4E,6E)-3-oxo-7-phenylhepta-4,6-dien-1-yl]cyclohexa-3,5-diene-1,2-dione = Anigorufone
Not balanced or not checked.
Compounds:
- 4-[(4E,6E)-3-oxo-7-phenylhepta-4,6-dien-1-yl]cyclohexa-3,5-diene-1,2-dione (MNXM10161; metacycM:CPD-12204), C19H16O3, charge 0, SMILES O=C(/C=C/C=C/C1=CC=CC=C1)CCC1=CC(=O)C(=O)C=C1
- Anigorufone (MNXM8301; chebi:189798), C19H12O2, charge 0, SMILES O=C1C(O)=CC2=C3C(=CC=C2)C=CC(C2=CC=CC=C2)=C13

The same reaction in each source database:
- MetaCyc: 4-[(4E,6E)-3-oxo-7-phenylhepta-4,6-dien-1-yl]cyclohexa-3,5-diene-1,2-dione = anigorufone
- ModelSEED: 4-[(4E,6E)-3-oxo-7-phenylhepta-4,6-dien-1-yl]cyclohexa-3,5-diene-1,2-dione = 2-hydroxy-9-phenyl-phenalen-1-one

Names: RXN-11250.c

Source identifiers: MetaCyc RXN-11250, ModelSEED rxn21577
MetaNetX MNXR116804
